Pathway figure: Glucocorticoid synthesis pathway in rodent and non-rodent mammals
Paper: Ontogeny of adrenal-like glucocorticoid synthesis pathway and of 20α-hydroxysteroid dehydrogenase in the mouse lung. Eric Boucher, et al. BMC Res Notes. 2014;7:119-119. PMC3944916, F1

Caption: Glucocorticoid synthesis pathway in rodent and non-rodent mammals. Corticosterone (rodent) and cortisol (non-rodent mammals) are the most potent circulating GCs. Their production from cholesterol in adrenals correspond to the classical pathway of GC synthesis. There is no P450c17 enzyme in the rodent adrenal. Cell-specific 11β-HSD-catalyzed reactions occur in peripheral tissues. During the last decade, expression of some or all the enzymes catalyzing GC production from cholesterol has been observed in some non-adrenal tissues including the developing lung.
